Equation: 2-(2,4-dichloro-5-oxo-2,5-dihydrofuryl)acetate = (2E,4E)-2,4-dichloromuconate + H(+)
Left side:
- 2-(2,4-dichloro-5-oxo-2,5-dihydrofuryl)acetate [2,4-dichloro-5-oxo-2,5-dihydro-2-furylacetate]: CHEBI:57641; formula C6H3Cl2O4, charge -1; SMILES O=C([O-])CC1(Cl)C=C(Cl)C(=O)O1
Right side:
- (2E,4E)-2,4-dichloromuconate [2,4-dichloro-cis,cis-muconate(2−)]: CHEBI:11438; formula C6H2Cl2O4, charge -2; SMILES O=C([O-])/C=C(Cl)\C=C(\Cl)C(=O)[O-]
- H(+) [hydron]: CHEBI:15378; formula H, charge 1; SMILES [H+]
Reaction SMILES (left to right): O=C([O-])CC1(Cl)C=C(Cl)C(=O)O1>>O=C([O-])/C=C(Cl)\C=C(\Cl)C(=O)[O-].[H+]
Status: approved, chemically balanced.

Literature: PMID:2327971

Enzyme classification: EC 5.5.1.11, dichloromuconate cycloisomerase
Gene Ontology function: GO:0018852 dichloromuconate cycloisomerase activity
Cross-references: MetaCyc RXN-9856; KEGG R04345
Rhea entry RHEA:17437.
